Pericytes, microvasular dysfunction and chronic rejection
Pericytes, microvasular dysfunction and chronic rejection. Malgorzata Kloc, et al. Transplantation. ;99(4):658-667. PMC4455035, F4

RhoA regulates, through its downstream effector ROCK (containing ROCK 1 and ROCK 2 isoforms) actin filament polymerization and organization, which in turn regulate various functions of pericytes. In addition, RhoA (either directly or through ROCK) cross talks with Rac1 pathway. There are several inhibitors of ROCK (ROCK 1, ROCK 2 or both), which are known, from rodent or human clinical studies, to influence actin-related cellular functions in immune response and transplantation (, ). Because many of pericyte functions such as movement, contractility, interaction with vessel endothelium and transdifferentiation into collagen producing myofibroblasts also depend on actin cytoskeleton, these inhibitors, via targeting pericytes, have a potential to be used as the anti-inflammation and anti-chronic rejection therapeutics.
